Biotin biosynthesis in Bordetella bronchiseptica (strain ATCC BAA-588 / NCTC 13252 / RB50) (Alcaligenes bronchisepticus)

Class: Cofactor biosynthesis

Member: Putative 8-amino-7-oxononanoate synthase, gene bioF (BB3333), UniProt Q7WH76, EC 2.3.1.47
  6-carboxyhexanoyl-[ACP] + L-alanine + H(+) = (8S)-8-amino-7-oxononanoate + holo-[ACP] + CO2 [RHEA:42288]
  Cofactors: pyridoxal 5'-phosphate

Sub-pathway: biotin from 7,8-diaminononanoate
Step 2 of 2: Biotin synthase, gene bioB (BB1337), UniProt Q7WMQ3, EC 2.8.1.6
  (4R,5S)-dethiobiotin + (sulfur carrier)-SH + 2 reduced [2Fe-2S]-[ferredoxin] + 2 S-adenosyl-L-methionine = (sulfur carrier)-H + biotin + 2 5'-deoxyadenosine + 2 L-methionine + 2 oxidized [2Fe-2S]-[ferredoxin] [RHEA:22060]
  Cofactors: [4Fe-4S] cluster, [2Fe-2S] cluster
  Function: Catalyzes the conversion of dethiobiotin (DTB) to biotin by the insertion of a sulfur atom into dethiobiotin via a radical-based mechanism.
  Evidence for the pathway: by sequence model
